LYZL2 (Homo sapiens): relations recorded in Comparative Toxicogenomics Database

LYZL2 is affected by aflatoxin B1 [PMID 28458013]; bisphenol A [PMID 31715268]; zinc sulfate [PMID 16330358].